Automatic matches of the figure's words to Homo sapiens gene names (unchecked): JAK1, JAK2, JAK3, TYK2, SRC, FGR, FYN, YES1, SHC1, SHC2, SHC3, SHC4, GRB2, PIK3CA, PIK3CB, PIK3CD, PIK3CG, PIK3R3, PIK3R4, PIK3R5, PIK3R6, PIK3R1, PIK3R2, KRAS, HRAS, NRAS, IFI27, PSMD9, ZNRD2, DCTN6, TMED7, H3P23, AKT1, AKT2, AKT3, MAPK3, MAPK1

Caption: Representation of the EGFR signaling pathway in cancer, illustrating the involvement of genes for signal transferring from the extracellular environment to the nucleus through SRC and Grb2 growth factor receptor-bound protein
Paper: Progress in Glioma Stem Cell Research. Vanajothi Ramar, et al. Cancers (Basel). 2024 Jan;16(1). PMC10778204, F1
Pathway figure: Progress in Glioma Stem Cell Research
